Pathway figure: Putative podophyllotoxin biosynthetic pathway in S
Paper: Transcriptome sequencing of rhizome tissue of Sinopodophyllum hexandrum at two temperatures. Anita Kumari, et al. BMC Genomics. 2014;15(1):871. PMC4200142, F8

Caption: Putative podophyllotoxin biosynthetic pathway in S. hexandrum (adapted from[, ]). Solid arrow indicates known step whereas broken arrow indicates putative reaction; *shows uncharacterised step. Enzyme abbreviations are as follows: PAL, phenylalanine ammonia lyase; C4H, cinnamate 4-hydroxylase; 4CL, 4-coumarate: CoA ligase; HCT, p-hydroxycinnamoyl-CoA: quinate shikimate p-hydroxycinnamoyl transferase; C3H, p-coumarate 3-hydroxylase; CCoAOMT, caffeoyl-CoA O-methyltransferase; COMT: caffeic acid 3-O-methyltransferase; CCR, cinnamoyl-CoA reductase; CAD, cinnamyl alcohol dehydrogenase; DPO, dirigent protein oxidase; PLR, pinoresinol–lariciresinol reductase; SLD, secoisolariciresinol dehydrogenase; DOP7H, deoxypodophyllotoxin 7-hydroxylase.
